Reaction: 8 NADH (MNXM10) + 9 acetyl-CoA (MNXM1104266) + NADP(+) (MNXM5) + 7 H2O2 (MNXM732620) = Octadecynoyl CoA n C182CoA (MNXM1768) + 8 CoA (MNXM727276) + 7 O2 (MNXM735438) + NADPH (MNXM738702) + 8 NAD(+) (MNXM8) + 8 H2O (WATER)
Not balanced or not checked.
Compounds:
- NADH (MNXM10; chebi:57945), C21H27N7O14P2, charge -2, SMILES NC(=O)C1=CN([C@@H]2O[C@H](COP(=O)([O-])OP(=O)([O-])OC[C@H]3O[C@@H](N4C=NC5=C4N=CN=C5N)[C@H](O)[C@@H]3O)[C@@H](O)[C@H]2O)C=CC1
- acetyl-CoA (MNXM1104266; chebi:57288), C23H34N7O17P3S, charge -4, SMILES CC(=O)SCCNC(=O)CCNC(=O)[C@H](O)C(C)(C)COP(=O)([O-])OP(=O)([O-])OC[C@H]1O[C@@H](N2C=NC3=C2N=CN=C3N)[C@H](O)[C@@H]1OP(=O)([O-])[O-]
- NADP(+) (MNXM5; chebi:58349), C21H25N7O17P3, charge -3, SMILES NC(=O)C1=CC=C[N+]([C@@H]2O[C@H](COP(=O)([O-])OP(=O)([O-])OC[C@H]3O[C@@H](N4C=NC5=C4N=CN=C5N)[C@H](OP(=O)([O-])[O-])[C@@H]3O)[C@@H](O)[C@H]2O)=C1
- H2O2 (MNXM732620; chebi:16240), H2O2, charge 0, SMILES [H]OO[H]
- Octadecynoyl CoA n C182CoA (MNXM1768; biggM:ocdycacoa)
- CoA (MNXM727276; chebi:57287), C21H32N7O16P3S, charge -4, SMILES CC(C)(COP(=O)([O-])OP(=O)([O-])OC[C@H]1O[C@@H](N2C=NC3=C2N=CN=C3N)[C@H](O)[C@@H]1OP(=O)([O-])[O-])[C@@H](O)C(=O)NCCC(=O)NCCS
- O2 (MNXM735438; chebi:15379), O2, charge 0, SMILES O=O
- NADPH (MNXM738702; chebi:57783), C21H26N7O17P3, charge -4, SMILES NC(=O)C1=CN([C@@H]2O[C@H](COP(=O)([O-])OP(=O)([O-])OC[C@H]3O[C@@H](N4C=NC5=C4N=CN=C5N)[C@H](OP(=O)([O-])[O-])[C@@H]3O)[C@@H](O)[C@H]2O)C=CC1
- NAD(+) (MNXM8; chebi:57540), C21H26N7O14P2, charge -1, SMILES NC(=O)C1=CC=C[N+]([C@@H]2O[C@H](COP(=O)([O-])OP(=O)([O-])OC[C@H]3O[C@@H](N4C=NC5=C4N=CN=C5N)[C@H](O)[C@@H]3O)[C@@H](O)[C@H]2O)=C1
- H2O (WATER; mnx:WATER), H2O, charge 0, SMILES [H]O[H]

The same reaction in each source database:
- BiGG: 9 Acetyl-CoA + 7 Hydrogen peroxide + 7 H+ + 8 Nicotinamide adenine dinucleotide - reduced + Nicotinamide adenine dinucleotide phosphate = 8 Coenzyme A + 8 H2O H2O + 8 Nicotinamide adenine dinucleotide + Nicotinamide adenine dinucleotide phosphate - reduced + 7 O2 O2 + Octadecynoyl CoA  n C182CoA  C39H62N7O17P3S

Names: Fatty acid oxidation

Source identifiers: BiGG FAO182p_evenodd
MetaNetX MNXR99255
